SH3RF2 (SH3 domain containing ring finger 2)
Signalling relations curated in SPIKE. Organism: Homo sapiens.

Interacts with: ZMYND10 (Y2H) [PMID 19690564]; FASLG [PMID 19807924]